A lipid-related gene of Arabidopsis thaliana (LIPID MAPS Proteome Database).

EC Number: 3.1.3.4
Biophysicochemical Properties: pH dependence: Optimum pH is 6.5. {ECO:0000269 PubMed:20699392};
Catalytic Activity: A 1,2-diacylglycerol 3-phosphate + H(2)O = a 1,2-diacyl-sn-glycerol + phosphate.
Cofactor: Name=Mg(2+); Xref=ChEBI:CHEBI:18420; Evidence={ECO:0000269 PubMed:19923426, ECO:0000269 PubMed:20699392};
Disruption Phenotype: No visible phenotype under normal growth conditions, but the double mutants pah1 and pah2-1 show reduced growth. {ECO:0000269 PubMed:19923426, ECO:0000269 PubMed:20699392}.
Function: Magnesium-dependent phosphatidate phosphatase which catalyzes the dephosphorylation of phosphatidate to yield diacylglycerol. Acts redundantly with PAH2 to repress phospholipid biosynthesis at the endoplasmic reticulum (ER). May function indirectly as repressor of multiple enzymes involved in phospholipid biosynthesis. Is involved in the pathway of galactolipid synthesis in the ER, which is required for the membrane lipid remodeling, an essential adaptation mechanism to cope with phosphate starvation. {ECO:0000269 PubMed:19923426, ECO:0000269 PubMed:20699392, ECO:0000269 PubMed:21205207}.
Similarity: Belongs to the lipin family. {ECO:0000305}.
Subcellular Location: Cytoplasm, cytosol.
Tissue Specificity: Expressed in roots, leaves, stems, flowers, siliques, embryos and mature seeds. {ECO:0000269 PubMed:20699392, ECO:0000269 PubMed:21205207}.
KEGG pathways: Glycerolipid metabolism; Glycerophospholipid metabolism
Reactome pathways: Depolymerisation of the Nuclear Lamina; Synthesis of PC
GO function: phosphatidate phosphatase activity (IGI)
GO process: cellular response to phosphate starvation (IGI); dephosphorylation (IGI); intracellular protein transport (IDA); lipid metabolic process (IGI)
GO component: Golgi membrane (IDA); protein storage vacuole membrane (IDA)
Domains: HAD-like domain; LNS2, Lipin/Ned1/Smp2; Lipin, N-terminal

Name of this entry: AT3G09560, phosphatidic acid phosphohydrolase 1 (Arabidopsis thaliana).